Possible Homo sapiens genes, matched automatically to the figure's text: HLA-DPB1, TLR4, CD74, VAMP5, TGM2

Caption: Summary of the potential roles of PO5 genes in macrophage responses to Mycobacterium tuberculosis infection. The roles of VAMP5, HLA-DPB1, CD74, RARRES3, and TGM2 in macrophage responses to MTB infection are depicted. MTB enters macrophages via surface receptors, activating signaling pathways (e.g., TLR4) that upregulate VAMP5, enhancing vesicle transport of MTB biomolecules (e.g., RNA) to phagosomes. Concurrently, macrophages engulf MTB and present bacterial peptides via MHC class II molecules, including HLA-DPB1, to CD4+ T cells, initiating an immune response. CD74 stabilizes and transports HLA-DPB1. RARRES3 modulates cytokine production (e.g., TNF-α and IL-6), influencing macrophage function, while TGM2 activates TGF-β1, promoting fibroblast activation and extracellular matrix (ECM) deposition, contributing to tuberculous granuloma formation to restrict MTB spread. Potential crosstalk among HLA-DPB1, CD74, RARRES3, TGM2, and VAMP5 regulates macrophage function and immune responses through shared signaling pathways, with HLA-DPB1 and CD74 central to antigen presentation, RARRES3 and TGM2 modulating inflammation, and VAMP5 facilitating intracellular trafficking. These interactions likely play a critical role in tuberculosis pathogenesis
Paper: A PTPRO-Related Five-Gene Blood Transcriptional Signature with Diagnostic Potential for Tuberculosis. Fengjiao Wu, et al. Biomedicines. 2026 May;14(5). PMC13203672, F8
Pathway figure: The potential roles of PO5 genes in macrophage responses to Mycobacterium tuberculosis infection
